Tapentadol
Rattus norvegicus, Comparative Toxicogenomics Database, MeSH D000077432

Tapentadol binds to protein:
- Oprd1, Oprk1, Oprm1 (PMID 17656655)

Tapentadol results in decreased activity of protein:
- Bche (PMID 28689766)

Tapentadol results in increased activity of protein:
- Gpt (PMID 28689766)

Effects on cell and tissue processes:
- Tapentadol results in increased cell death, in Brain, Neurons (PMID 28499616)
- Tapentadol results in increased cell death, in Liver (PMID 28689766)
- Tapentadol results in increased cell growth, in Brain, Neurons (PMID 28499616)
- Tapentadol results in increased cell population proliferation, in Brain, Microglia (PMID 28499616)
- Tapentadol results in increased cholesterol biosynthetic process, in Serum (PMID 28689766)
- Tapentadol results in increased creatine kinase activity, in Serum (PMID 28499616)
- Tapentadol results in increased glial cell activation, in Brain, Neurons (PMID 28499616)
- Tapentadol results in increased lactate dehydrogenase activity, in Serum (PMID 28499616)
- Tapentadol results in increased lactate dehydrogenase activity, in Cerebral Cortex (PMID 28499616)
- Tapentadol results in increased L-aspartate:2-oxoglutarate aminotransferase activity, in Serum (PMID 28499616)
- Tapentadol results in increased leukocyte migration involved in inflammatory response, in Liver (PMID 28689766)
- Tapentadol results in increased leukocyte migration involved in inflammatory response, in Kidney (PMID 28689766)
- Tapentadol results in decreased lipid catabolic process, in Liver (PMID 28689766)
- Tapentadol results in decreased lipid catabolic process, in Kidney (PMID 28689766)
- Tapentadol results in increased negative regulation of glomerular filtration, in Serum (PMID 28689766)
- Tapentadol results in increased protein oxidation, in Lung (PMID 28499616)
- Tapentadol results in increased protein oxidation, in Heart (PMID 28499616)
- Tapentadol results in increased protein oxidation, in Liver (PMID 28689766)
- Tapentadol results in increased protein oxidation, in Kidney (PMID 28689766)
- Tapentadol results in increased triglyceride biosynthetic process, in Serum (PMID 28689766)
- Tapentadol affects urate metabolic process, in Serum (PMID 28689766)
- Tapentadol affects urate metabolic process, in Urine (PMID 28689766)
- Tapentadol results in increased vacuole organization, in Brain, Neurons (PMID 28499616)
